Relations of Homo sapiens SCG3 in Comparative Toxicogenomics Database, through Pathway Commons
Pathway Commons computed the links between genes from records about chemicals. Many just mean that two genes share a chemical or a treatment in the cited papers.

SCG3 has its expression controlled by NOG [PMID 27188386].
SCG3 has its state changed by ABCB1 [PMID 25728017, 28903495]; ALAD [PMID 16341691, 19515364, 20510440, 28903495, 30025905, 30081045]; ALDH2 [PMID 28212632, 28903495]; BACH1 [PMID 28903495, 36096218]; GCLM [PMID 25728017, 28903495]; GSTT1 [PMID 25728017, 28903495]; HECTD4 [PMID 28212632, 28903495]; MT2A [PMID 22005883, 28903495]; MYL2 [PMID 28212632, 28903495]; SLC11A2 [PMID 25483413, 28903495]; SLC4A7 [PMID 17687451, 28903495]; STIM1 [PMID 24953315, 28903495]; TRPC1 [PMID 24953315, 28903495]; VDR [PMID 19515364, 20692022, 23433214, 28903495].
SCG3 is affected by CGP 52608 [PMID 28238834]; Mercury [PMID 16823088]; N(alpha)-methyl-L-tryptophan [PMID 31054353]; N,N,N',N'-tetrakis(2-pyridylmethyl)ethylenediamine [PMID 19013360]; all-trans-retinoic acid [PMID 21934132]; belinostat [PMID 26272509, 27188386]; benzo[a]pyrene [PMID 22316170, 27901495]; bisphenol A [PMID 31601247]; dorsomorphin [PMID 27188386]; entinostat [PMID 26272509, 27188386]; fulvestrant [PMID 31601247]; lead(0) [PMID 28903495]; methylmercury chloride [PMID 28001369]; panobinostat [PMID 26272509, 27188386]; paraquat [PMID 22987761, 30280190]; silicon dioxide [PMID 25895662]; trichostatin A [PMID 24935251]; triclosan [PMID 30510588]; tunicamycin [PMID 29453283]; valproic acid [PMID 23179753, 24383497, 24935251, 25979313, 26272509, 27188386 and 1 more]; vorinostat [PMID 27188386]; zinc sulfate [PMID 19013360].
SCG3 is in a complex with RORA.